Organism: Schizosaccharomyces pombe
Source: Gene Ontology annotations (PomBase)

Regulated targets (1):
- rho2 (SPAC16.01), Rho family GTPase Rho2: target of GTPase activator activity, direct assay, PMID 18793338; target of GTPase activator activity, mutant phenotype, PMID 18793338

Protein: rga2
Regulator gene: SPAC26A3.09c, putative Rho-type GTPase-activating protein Rga2
